Organism: Homo sapiens
Source: CORUM
Cell line: SHSY-5Y cells
Purification: gst pull down
Reference: PMID 15086532

Subunits (2):
- CALCR (calcitonin receptor): Calcitonin receptor
- GPRASP2 (G protein-coupled receptor associated sorting protein 2): G-protein coupled receptor-associated sorting protein 2

Complex: CALCR-GPRASP2 complex
GPCR-associated sorting proteins (GASPs) play an important role in the post-endocytic sorting of GPCRs. They mediate the degradation or recycling pathway, and regulate cell signaling transduction and other biological processes (PMID: 32952108).
Functions: G protein-coupled receptor signaling pathway
